Imatinib (INN)
KEGG drug D08066
Also called: Glamox (TN)

[Properties]
- Formula: C29H31N7O
- Exact mass: 493.2590
- Mol weight: 493.60

[Efficacy]
- Antineoplastic, Tyrosine kinase inhibitor

[Targets]
- BCR-ABL [HSA_VAR:25v1]
- FIP1L1-PDGFRA
- KIT (CD117)

[Pathways of the targets]
- MAPK signaling pathway (hsa04010)
- Pathways in cancer (hsa05200)
- Chronic myeloid leukemia (hsa05220)

[Metabolism]
- Enzyme: CYP3A4

[Class]
- Antineoplastic
- DG01918  Tyrosine kinase inhibitor
- DG03161  BCR-ABL inhibitor
- Metabolizing enzyme substrate
- DG01633  CYP3A/CYP3A4 substrate
- DG02913  CYP3A4 substrate

[Classification]
- Anatomical Therapeutic Chemical (ATC) classification > L ANTINEOPLASTIC AND IMMUNOMODULATING AGENTS > L01 ANTINEOPLASTIC AGENTS > L01E PROTEIN KINASE INHIBITORS > L01EA BCR-ABL tyrosine kinase inhibitors > L01EA01 Imatinib
- Drug groups > Antineoplastic > DG01918  Tyrosine kinase inhibitor > DG03161  BCR-ABL inhibitor > DG00710  Imatinib
- Drug groups > Metabolizing enzyme substrate > DG01633  CYP3A/CYP3A4 substrate > DG02913  CYP3A4 substrate > DG00710  Imatinib
- Target-based classification of drugs > Protein kinases > Receptor tyrosine kinases (RTK) > PDGFR family > FIP1L1-PDGFRA
- Target-based classification of drugs > Protein kinases > Receptor tyrosine kinases (RTK) > PDGFR family > KIT (CD117)
- Target-based classification of drugs > Protein kinases > Non-receptor tyrosine kinases > ABL family > BCR-ABL [HSA_VAR:25v1]
- New drug approvals in Europe [br08329.html] > European public assessment reports (EPAR) authorised medicine
- Drug metabolizing enzymes and transporters [br08309.html] > Drug metabolizing enzymes

[Comment]
- ATC code: L01EA01
- Chemical structure group: DG00710
- Product (DG00710): D01441<JP/US>

[Cross-references]
- CAS: 152459-95-5
- PubChem: 96024758
- ChEBI: 45783
- PDB-CCD: STI[PDBj]
- LigandBox: D08066
- J-GLOBAL: J1.337.143A
